CYTH1 (Homo sapiens): relations recorded in Comparative Toxicogenomics Database
Pathway Commons computed the links between genes from records about chemicals. Many just mean that two genes share a chemical or a treatment in the cited papers.

CYTH1 has its expression controlled by TGFB1 [PMID 30165855].
CYTH1 is affected by 17beta-estradiol [PMID 30165855]; 17beta-hydroxy-5alpha-androstan-3-one [PMID 29581250]; 2,3,7,8-tetrachlorodibenzodioxine [PMID 20106945, 21570461, 21632981, 22298810, 33387578]; 2-methylcholine [PMID 21179406]; 5-azacytidine [PMID 19194470]; 8-Br-cAMP [PMID 22079614]; CGP 52608 [PMID 28238834]; N(alpha)-methyl-L-tryptophan [PMID 31054353]; Zinc deficiency [PMID 18593933]; acrolein [PMID 32699268]; all-trans-retinoic acid [PMID 23830798, 33167477]; alpha-pinene [PMID 32699268]; belinostat [PMID 27188386]; benzene [PMID 19162166]; bisphenol A [PMID 31601247]; carmustine [PMID 15980968]; cisplatin [PMID 27392435, 27594783]; cobalt dichloride [PMID 19376846]; copper(II) sulfate [PMID 19549813, 19789285]; cyclosporin A [PMID 33631201]; cytarabine [PMID 19194470]; doxorubicin [PMID 29803840]; entinostat [PMID 27188386]; genistein [PMID 16705744]; leflunomide [PMID 28988120].
CYTH1 is affected by ozone [PMID 32699268]; paracetamol [PMID 22230336, 26690555, 33387578]; temozolomide [PMID 31758290]; urethane [PMID 28818685]; valproic acid [PMID 24935251, 25979313, 29154799]; volatile organic compound [PMID 32699268].
CYTH1 is in a complex with RORA.